Pathway: protein glycosylation
Organism: Araneus ventricosus (Orbweaver spider) (Epeira ventricosa)

Class: Protein modification

Member: Dolichyl-diphosphooligosaccharide--protein glycosyltransferase subunit DAD1, gene DAD1, UniProt Q8I7Z2
  Location: Endoplasmic reticulum membrane; Multi-pass membrane protein
  Function: Subunit of the oligosaccharyl transferase (OST) complex that catalyzes the initial transfer of a defined glycan (Glc(3)Man(9)GlcNAc(2) in eukaryotes) from the lipid carrier dolichol-pyrophosphate to an asparagine residue within an Asn-Xaa-Ser/Thr consensus motif in nascent polypeptide chains, the first step in protein N-glycosylation. N-glycosylation occurs cotranslationally and the complex associates with the Sec61 complex at the channel-forming translocon complex that mediates protein translocation across the endoplasmic reticulum (ER). All subunits are required for a maximal enzyme activity.
